EC 3.13.2.2: S-adenosyl-L-methionine hydrolase (L-homoserine-forming) (BRENDA)

Protein in Enterobacteria phage T3: studied in [Spoerel 1979a, Spoerel 1979b, Collier 1994, Good 1994, Kramer 1997]
Natural substrates and products in Enterobacteria phage T3: S-adenosyl-L-methionine + H2O -> methylthioadenosine + L-homoserine [Spoerel 1979a, Spoerel 1979b, Collier 1994, Good 1994, Kramer 1997]
Inhibitors (-) in Enterobacteria phage T3: S-adenosyl-L-homocysteine [Spoerel 1979a]
KM in Enterobacteria phage T3: 0.2 mM for S-adenosyl-L-methionine [Spoerel 1979a]
Specific activity in Enterobacteria phage T3: 248.2 µmol/min/mg [Spoerel 1979a]
Molecular weight in Enterobacteria phage T3: 17000 Da (gel filtration) [Spoerel 1979a]
pH optimum in Enterobacteria phage T3: 7 [Spoerel 1979a]
Temperature optimum in Enterobacteria phage T3: 40 °C (inactive above) [Spoerel 1979a]
pH stability in Enterobacteria phage T3: 4.5 (stable below) [Spoerel 1979a]
Cloning in Enterobacteria phage T3: expression in Escherichia coli [Collier 1994]; expression in tomato [Good 1994]

Protein in Corynebacterium sp.: studied in [Mazelis 1965]
Substrates and products in Corynebacterium sp.: S-adenosyl-L-methionine chloride + H2O -> ? + L-homoserine [Mazelis 1965]; S-adenosyl-L-methionine iodide + H2O -> ? + L-homoserine [Mazelis 1965]
KM in Corynebacterium sp.: 1.5 mM for S-adenosyl-L-methionine chloride [Mazelis 1965]; 3 mM for S-adenosyl-L-methionine iodide [Mazelis 1965]
pH optimum in Corynebacterium sp.: 7.8 [Mazelis 1965]
pH range in Corynebacterium sp.: 6-8 (pH 6 20% of maximal activity pH 8 90% of maximal activity) [Mazelis 1965]
Thermal stability in Corynebacterium sp.: 60 °C (stable for 4 min) [Mazelis 1965]
Storage in Corynebacterium sp.: -10°C, 3 months [Mazelis 1965]
Purification in Corynebacterium sp.: partial [Mazelis 1965]

References:
[Mazelis 1965] Mazelis, M.; Levin, B.; Mallinson, N. Decomposition of methyl methionine sulfonium salts by a bacterial enzyme (1965), Biochim. Biophys. Acta, 105, 106-114.
[Spoerel 1979a] Spoerel, N.; Herrlich, P. Colivirus-T3-coded S-adenosylmethionine hydrolase (1979), Eur. J. Biochem., 95, 227-233.
[Spoerel 1979b] Spoerel, N.; Herrlich, P.; Bickle, T.A. A novel bacteriophage defence mechanism: the anti-restriction protein (1979), Nature, 278, 30-34.
[Collier 1994] Collier, G.B.; Mattson, T.L.; Connaughton, J.F.; Chirikjian, J.G. A novel Tn10 tetracycline regulon system controlling expression of the bacteriophage T3 gene encoding S-adenosyl-L-methionine hydrolase (1994), Gene, 148, 75-80.
[Good 1994] Good, X.; Kellogg, J.A.; Wagoner, W.; Langhoff, D.; Matsumura, W.; Bestwick, R.K. Reduced ethylene synthesis by transgenic tomatoes expressing S-adenosylmethionine hydrolase (1994), Plant Mol. Biol., 26, 781-790.
[Kramer 1997] Kramer, M.G.; Kellogg, J.; Wagoner, W.; Matsumura, W.; Good, X.; Peters, S.; Clough, G.; Bestwick, R.K. Reduced ethylene synthesis and ripening control in tomatoes expressing S-adenosylmethionine hydrolase (1997), Biology and Biotechnology of the Plant Hormone Ethylene (A. K. Kanellis et al. (eds. )), 34, 307-319.